A lipid-related gene of Drosophila melanogaster (LIPID MAPS Proteome Database).

Function: Carrier of the growing fatty acid chain in fatty acid biosynthesis.
Similarity: Contains 1 acyl carrier domain.
GO process: fatty acid biosynthetic process (IEA)
Domains: Acyl carrier protein (ACP); Acyl carrier protein-like

This is mtacp1, mitochondrial acyl carrier protein 1 (Drosophila melanogaster).